Causal activity model. Organism: Mus musculus.

1. activity of Ext1 [PMID 21185280]
   is causally upstream of or within step 2 (embryonic skeletal joint development) [PMID 21185280] (spine)

2. embryonic skeletal joint development
   part of: ossification (part of bone growth) [PMID 21185280]

3. activity of Ext1 [PMID 21185280]
   is causally upstream of or within bone growth [PMID 21185280]

4. activity of Ext1 [PMID 21185280]
   is causally upstream of or within step 5 (gene expression) [PMID 21185280] (matrillin-1 and collagen IIA expression)

5. gene expression
   part of: ossification (part of bone growth) [PMID 21185280]

6. activity of Ext1 [PMID 21185280]
   is causally upstream of or within step 7 (cell population proliferation) [PMID 21185280]

7. cell population proliferation
   part of: ossification (part of bone growth) [PMID 21185280]

8. activity of Ext1 [PMID 21185280]
   is causally upstream of or within step 9 (proteoglycan biosynthetic process) [PMID 21185280]

9. proteoglycan biosynthetic process
   part of: embryonic skeletal limb joint morphogenesis (part of ossification (part of bone growth)) [PMID 21185280]

10. activity of Ext1 [PMID 21185280]
   is causally upstream of or within step 11 (cartilage development involved in endochondral bone morphogenesis) [PMID 21185280]

11. cartilage development involved in endochondral bone morphogenesis
   part of: endochondral bone morphogenesis (part of bone development) [PMID 21185280]

12. activity of Ext1 [PMID 21185280]
   is causally upstream of or within step 13 (endochondral ossification) [PMID 21185280]

13. endochondral ossification
   part of: ossification (part of bone growth) [PMID 21185280]

Gene products: Ext1

Model: Mouse Ext1 PMID:21185280